AHBP-1B regulon
Arabidopsis thaliana, AGRIS AtRegNet

Regulator gene: AT5G06950, bZIP transcription factor family protein

Activated targets (1):
- PR1 (AT2G14610), pathogenesis-related protein 1: direct, Zhou et al. 2000, PMID 10659709
